One subsystem of OptFlux repository model iAL1006, a genome-scale metabolic model of an organism that the file does not name: 9 reactions.

1. ethanol mitochondrial membrane diffusion
   ethanol_C2H6O [cytosol] <=> ethanol_C2H6O [mitochondria]

2. CO2 mitochondrial membrane diffusion
   CO2_CO2 [cytosol] <=> CO2_CO2 [mitochondria]

3. H2S mitochondrial membrane diffusion
   H2S_H2S [cytosol] <=> H2S_H2S [mitochondria]

4. H2O mitochondrial membrane diffusion
   H2O_H2O [mitochondria] <=> H2O_H2O [cytosol]

5. acetaldehyde mitochondrial membrane diffusion
   acetaldehyde_C2H4O [cytosol] <=> acetaldehyde_C2H4O [mitochondria]

6. acetoacetate mitochondrial membrane diffusion
   acetoacetate_C4H6O3 [cytosol] <=> acetoacetate_C4H6O3 [mitochondria]

7. acetate mitochondrial membrane diffusion
   acetate_C2H4O2 [cytosol] <=> acetate_C2H4O2 [mitochondria]

8. O2 mitochondrial membrane diffusion
   O2_O2 [cytosol] <=> O2_O2 [mitochondria]

9. NH3 mitochondrial membrane diffusion
   NH3_H3N [cytosol] <=> NH3_H3N [mitochondria]

Subsystem: Transport, mitochondrial membrane (non-carrier mediated)